EC 2.7.11.18: myosin-light-chain kinase (BRENDA) (part 6 of 12)

Inhibitors (-):
- MLCK is inhibited as the ionic strength increases; Gallus gallus [Alcala 2016]
- PAK phosphorylation of MLCK by p21-activated kinase, a kinase activated by the Rho family of GTPases, can inhibit MLCK activity; Homo sapiens, Mus musculus, Rattus norvegicus [Borisov 2008]
- autoregulatory domain extends from Asn780 to Arg808. The peptide Leu774 to Ser787 does not inhibit smMLCK, peptides of similar or shorter length from the pseudosubstrate region, Ser787 to Val807, are potent inhibitors; Gallus gallus [Olson 1990]
- inhibition by autophosphorylation; Gallus gallus [Okagaki 1999a]
- inhibitor effects on enzyme activity in intestinal tissues, overview; Homo sapiens, Mus musculus, Rattus norvegicus [Feighery 2008]
- no inhibition by 3',5'-cAMP; Oryctolagus cuniculus [Pires 1974]
- no inhibition by 3',5'-cAMP; no inhibition by AMP; Oryctolagus cuniculus [Pires 1977]
- no inhibition by diacylglycerol, phosphatidylserine; Meleagris gallopavo [Kigoshi 1990]
- no inhibition by epicatechin, pseudobabtisin, 4-dimethylaminobenzaldehyde; Gallus gallus [Jinsart 1991a]
- no inhibition by nocodazone; Lytechinus pictus [Lucero 2006]
- no inhibition in vivo by Y-27632; Mus musculus [Connell 2006]
- non-kinase, inhibitory activity of N-terminal, actin-binding domain of MLCK; Bos taurus [Nakamura 2008]
- oxytoxin and phorbol ester do not affect the enzyme activity. Non-kinase, inhibitory activity of N-terminal, actin-binding domain of MLCK; Gallus gallus [Nakamura 2008]
- phosphorylation at serine residues 140/149 by cAMP-dependent protein kinase (PKA) and Aurora B leads to a decrease in N27-157 binding to actin; Gallus gallus [Vilitkevich 2015]
- protein kinase A inhibits MLCK and myosin loght chain dephosphorylation, the latter via effects on the Rho kinase/MLC phosphatase pathway, reversible by KT5720, an inhibitor of PKA. Inhibition of MLC phosphorylation leads to beta2-integrin activation and adhesion, overview; Homo sapiens [Chilcoat 2008]
- residues 283-288 function as an autoinhibitory domain, autoinhibition is fully relieved by Thr166 phosphorylation; Dictyostelium discoideum [Tokumitsu 2004]
- structural requirements of autoinhibition of myosin light chain kinase; Meleagris gallopavo [Ikebe 1992]
- synthesis of peptides behaving as pseudosubstrates, determination of inhibitory potential; eukaryota [Kemp 1991]
- the enzyme is inhibited by its regulatory subunit masking the active site, autoregulation by a pseudosubstrate mechanism, protein substrate-pseudosubstrate interactions, overview; Mammalia [Kemp 1994]
- the enzyme is regulated by an autoinhibitory domain; Dictyostelium discoideum [Tan 1991]
- the inhibitor of ERK1/2, PD98059, downregulates the levels of MLCK and phosphorylated myosin light chain; Homo sapiens [Zhou 2008]
- (+)-catechin (IC50: 0.44 mM); Gallus gallus [Jinsart 1991a]
- (-)-epicatechin (IC50: 0.32 mM); Gallus gallus [Jinsart 1991a]
- 1,12-diaminododecane (IC50: 0.063 mM); Gallus gallus [Jinsart 1991b]
- 1,4-diaminoanthraquinone (IC50: 0.018 mM); Gallus gallus [Jinsart 1992]
- 1-(5-Iodonaphthalene-1-sulfonyl)-1H-hexahydro-1,4-diazepine hydrochloride; Mus musculus [Wang 2016, Song 2017]
- 1-(5-Iodonaphthalene-1-sulfonyl)-1H-hexahydro-1,4-diazepine hydrochloride (inhibitor targeting the ATPase domain of the enzyme; inhibitor targeting the ATPase domain of the enzyme); Homo sapiens [Pai 2020]
- 1-hexadecylpyridinium bromide (IC50: 0.049 mM); Gallus gallus [Jinsart 1991b]
- 11-(3-chloro-6-iminopyridazin-1(6H)-yl)-N-(6-phenylpyridazin-3-yl)undecanamide (highly specific inhibitor, competitive to ATP binding); Mus musculus [Tinsley 2004]
- 2,2'-Dihydroxychalcone; Gallus gallus [Jinsart 1991a]
- 3',4',5'-tri-O-methyltricetin; Gallus gallus [Jinsart 1991a]
- 3',4'-dihydroxyflavone (IC50: 0.262 mM); Gallus gallus [Jinsart 1991a]
- 3,3',4'-trihydroxyflavone (IC50: 0.001 mM); Gallus gallus [Jinsart 1991a]
- 5,4'-dihydroxyflavone (IC50: 0.024 mM); Gallus gallus [Jinsart 1991a]
- 5,7-dihydroxyflavone (IC50: 0.043 mM); Gallus gallus [Jinsart 1991a]
- 7,8,3',4'-tetrahydroxyflavone (IC50: 0.02 mM); Gallus gallus [Jinsart 1991a]
- 7-O-methylapigenin; Gallus gallus [Jinsart 1991a]
- acylcarnitin (weak); Gallus gallus [Jinsart 1991b]
- AKKLSKDRMAAYMARRK (synthetic peptide, analog of inhibitory region of myosin light chain kinase); Meleagris gallopavo [Ikebe 1992]
- AKKLSKDRMKKYMA (synthetic peptide, analog of inhibitory region of myosin light chain kinase); Meleagris gallopavo [Ikebe 1992]
- AKKLSKDRMKKYMAAAA (synthetic peptide, analog of inhibitory region of myosin light chain kinase); Meleagris gallopavo [Ikebe 1992]
- AKKLSKDRMKKYMARR (synthetic peptide, analog of inhibitory region of myosin light chain kinase); Meleagris gallopavo [Ikebe 1992]
- AKKLSKDRMKKYMARRK (synthetic peptide, analog of inhibitory region of myosin light chain kinase); Meleagris gallopavo [Ikebe 1992]
- AKKLSKDRMKKYMARRKWQKTG (synthetic peptide, analog of inhibitory region of myosin light chain kinase); Meleagris gallopavo [Ikebe 1992]
- alizarin (IC50: 0.014 mM); Gallus gallus [Jinsart 1992]
- alkylamine (long and straight chain, most effective with chain length C-13 to C-18); Gallus gallus [Jinsart 1991b]
- alkyltrimethylammonium halide; Gallus gallus [Jinsart 1991b]
- amiloride; Meleagris gallopavo [Higashihara 1989]
- anthraflavic acid (IC50: 0.037 mM); Gallus gallus [Jinsart 1992]
- anthrarufin; Gallus gallus [Jinsart 1992]
- apigenin (IC50: 0.023 mM); Gallus gallus [Jinsart 1991a]
- arachidonic acid; Meleagris gallopavo [Kigoshi 1990]
- ARRKWQKTGHAVRAIGRLSS; Sus scrofa [Toeroek 1998]
- ATP (free form, strong, not in the presence of excess Mg2+); Oryctolagus cuniculus [Pires 1977]
- blebbistatin (complete inhibition at 0.1 mM); Lytechinus pictus [Lucero 2006]
- bosentan; Homo sapiens [Burbank 2016]
- Ca2+ (at higher free concentrations, 0.4-3 mM, independent of Mg2+ or pH-value); Bos taurus [Serventi 1986]
- Calmodulin-binding protein from bovine cardiac muscle; Bos taurus [Wolf 1980]
- cAMP-dependent protein kinase (phosphorylates light chain myosin kinase leading to decreased affinity from calmodulin); Bos taurus, Meleagris gallopavo, Sus scrofa [Walsh 1982, Bartelt 1987, Higashi 1983]
- Carbachol (increases Ca2+ concentration, MLCK activation and regulatory light chain phosphorylation); Mus musculus [Mizuno 2008]
- chalcone; Gallus gallus [Jinsart 1991a]
- chrysazine (IC50: 0.02 mM); Gallus gallus [Jinsart 1992]
- chrysophanic acid; Gallus gallus [Jinsart 1992]
- cimetidine; Homo sapiens [Burbank 2016]
- cytasters (low inhibition); Lytechinus pictus [Lucero 2006]
- D-sphingosine (IC50: 0.006 mM); Gallus gallus [Jinsart 1991b]
- decylamine (IC50: 0.2 mM); Gallus gallus [Jinsart 1991b]
- diclofenac; Homo sapiens [Burbank 2016]
- dihydroapigenin (IC50: 0.17 mM); Gallus gallus [Jinsart 1991a]
- dihydrofisetin (IC50: 0.18 mM); Gallus gallus [Jinsart 1991a]
- dihydroluteolin; Gallus gallus [Jinsart 1991a]
- dihydroquercetin (IC50: 0.08 mM); Gallus gallus [Jinsart 1991a]
- dihydrosphingosine (erythro- and threo-dihydrosphingosine, IC50: 0.008 mM); Gallus gallus [Jinsart 1991b]
- Dimethyldioctadecylammonium bromide (IC50: 0.008 mM); Gallus gallus [Jinsart 1991b]
- dioctylamine (IC50: 0.055 mM); Gallus gallus [Jinsart 1991b]
- dodecylamine (IC50: 0.083 mM); Gallus gallus [Jinsart 1991b]
- dodecyltrimethylammonium bromide (IC50: 0.078 mM); Gallus gallus [Jinsart 1991b]
- EGTA; Oryctolagus cuniculus, Homo sapiens, Bos taurus [Pires 1974, Hathaway 1979, Serventi 1986, Walsh 1982]
- EGTA (strong); Oryctolagus cuniculus [Pires 1977]
- emodin (IC50: 0.008 mM); Gallus gallus [Jinsart 1992]
- entacapone; Homo sapiens [Burbank 2016]
- fisetin (IC50: 0.005 mM); Gallus gallus [Jinsart 1991a]
- galangin (IC50: 0.02 mM); Gallus gallus [Jinsart 1991a]
- gossypol; Gallus gallus [Jinsart 1991a]
- H1152 (low inhibition); Lytechinus pictus [Lucero 2006]
- hesperidin; Gallus gallus [Jinsart 1991a]
- hexadecylamine (IC50: 0.016 mM); Gallus gallus [Jinsart 1991b]
- hexadecyltrimethylammonium bromide (IC50: 0.011 mM); Gallus gallus [Jinsart 1991b]
- Histone 2A; Dictyostelium discoideum [Tan 1990]
- human arrest defective-1 (human arrest defective-1 is a bona fide regulator of MLCK, human arrest defective-1 associates with an IgG motif of MLCK and acetylates the Lys-608 residue in this motif and by so doing deactivates MLCK); Homo sapiens [Shin 2009]
- Increasing ionic strength; Bos taurus [Walsh 1979]
- Increasing ionic strength (above 0.1 M KCl); Dictyostelium discoideum [Tan 1990]
- Increasing ionic strength (up to 0.4 M NaCl, weak); Oryctolagus cuniculus [Pires 1977]
- isoliquiritigenin; Gallus gallus [Jinsart 1991a]
- kaempferid (IC50: 0.008 mM); Gallus gallus [Jinsart 1991a]
- kaempferol (IC50: 0.004 mM); Gallus gallus [Jinsart 1991a]
- kaempferol (i.e. 3,5,7-trihydroxy-2-(4-hydroxyphenyl)-1-benzopyran-4-one, IC50: 0.00045 mM); Bos taurus [Rogers 1989]
- KCl; Oryctolagus cuniculus [Nagamoto 1984]
- KCl (increases Ca2+ concentration, MLCK activation and regulatory light chain phosphorylation); Mus musculus [Mizuno 2008]
- KDRMKKYMARR (synthetic peptide, analog of inhibitory region of myosin light chain kinase); Meleagris gallopavo [Ikebe 1992]
- KKRAARATS-NH2 (i.e. KKRAARATS amide); Homo sapiens [Chilcoat 2008]
- KT5926 (i.e. (8R,9S,11S)-(-)-9-hydroxy-9-methoxycarbonyl-8-methyl-14-n-propoxy-2,3,9,10-tetrahydro-8,11-epoxy,1H,8H,11H-2,7beta,11alpha-triazadeibenzo[a,g]cycloocta[cde]triden-1-one, specific inhibitor); Homo sapiens [Tinsley 2004]
- lauroylcholine iodide (IC50: 0.12 mM); Gallus gallus [Jinsart 1991b]
- linoleic acid; Meleagris gallopavo [Kigoshi 1990]
- LSKDRMKKYMARRKWQK (synthetic peptide, analog of inhibitory region of myosin light chain kinase); Meleagris gallopavo [Ikebe 1992]
- luteolin (IC50: 0.026 mM); Gallus gallus [Jinsart 1991a]
- merocyanine dye (C16) (IC50: 0.040 mM); Gallus gallus [Jinsart 1991b]
- merocyanine dye (CH3); Gallus gallus [Jinsart 1991b]
- mitoxanthrone (IC50: 0.002 mM); Gallus gallus [Jinsart 1992]
- ML-7; Oncorhynchus mykiss, Bos taurus, Homo sapiens, Lytechinus pictus, Mus musculus, Rattus norvegicus, Danio rerio [Sanders 1999, Behling-Kelly 2007, Afonso 2007, Lucero 2006, Shin 2009, McGinnis 2015, Martinsen 2014, Lou 2015]
- ML-7 (40-60% inhibition in vivo); Homo sapiens [Niggli 2006]
- ML-7 (a specific MLCK inhibitor); Homo sapiens [Chilcoat 2008]
- ML-7 (a specific inhibitor, in vivo the inhibitor enhances the short-term and long-term memory, when applied before fear conditioning, but not immediately afterwards, the inhibitor has no effet on memory retrieval and behaviour when the training stimuli are presented in a non-associative manner); Rattus norvegicus [Lamprecht 2006]
- ML-7 (calmodulin/enzyme-specific inhibitor, inhibits cell attachment to extracellular substrate in vivo, attenuates the activation of GTP-binding protein Rac and cell migration); Rattus norvegicus [Yanase 2003]
- ML-7 (chemical inhibition of myosin light chain kinase (MLCK) slows down endocytosis); Rattus norvegicus [Li 2016]
- ML-7 (i.e. 1-(5-iodonaphthalene-1-sulfonyl)-1H-hexahydro-1,4-diazepine); Homo sapiens, Mus musculus, Rattus norvegicus [Feighery 2008]
- ML-7 (i.e. 1-(5-iodonaphthalene-1-sulfonyl)-1H-hexahydro-1,4-diazepine HCl, specific inhibitor); Homo sapiens [Tinsley 2004]
- ML-7 (ie. 1-(5-iodonaphthalene-1-sulfonyl)-1H-hexahydro-1,4-diazapine hydrochloride, a specific inhibitor of MLCK, ML-7 is able to depress the cell proliferation and migration in vivo using two parallel breast cancer cell lines. ML-7 not only blocks MLCK but also downregulates activated ERK1/2 with downstream effectors of beta-catenin-survivin-cyclin D1-c-Myc, overview); Homo sapiens [Zhou 2008]
- ML-7 (inhibition of MLCK induces apoptosis in adherent cells and disrupts cell-cell adhesion); Mus musculus [Connell 2006]
- ML-7 (selective MLCK inhibitor); Mus musculus [Luh 2009]
- ML-7 (specific MLCK inhibitor); Rattus norvegicus [Suzuki 2010]
- ML-7 (specific inhibitor); Homo sapiens [Wadgaonkar 2005a]
- ML-7 (specific inhibitor for MLCK); Ovis aries [Injeti 2008]
- ML-7 (specific inhibitor of MLCK, has a chemopreventive effect in an in vitro mouse mammary organ culture model, in vivo the inhibitor retards the growth of mammary tumours, acts as an adjuvant to etoposide stimulating its ability to prevent growth of established tomours, overview); Mus musculus [Gu 2006]
- ML-7 (specific inhibitor of MLCK, in vivo the inhibitor retards the growth of prostate tumours, acts as an adjuvant to etoposide stimulating its ability to prevent growth of established tomours, overview); Rattus norvegicus [Gu 2006]
- ML-7 (specific inhibitor, inhibits activation by eotaxin); Homo sapiens [Adachi 2003]
- ML-7 (specifically inhibits the enzyme and prevents sperm chromatin-induced cortical reorganization in eggs in vivo); Mus musculus [Deng 2005]
- ML-7 (specificity, overview, ML-7 changes action potential amplitude and voltage-gated Ca2+ channel current nonspecifically, but does not affect calcimycin-induced release and vesicle readily releasable pool RRP recovery after depletion); Rattus norvegicus [Tokuoka 2006]
- ML-7 (strong specific inhibition); Homo sapiens [Grimm 2005]
- ML-9; Homo sapiens [Shin 2009]
- ML-9 (i.e. 1-(5-chloronaphthalene-1-sulfonyl)-1H-hexahydro-1,4-diazepine, inhibits MLCK and paracellular permeability increases in several intestinal epithelial models); Homo sapiens, Mus musculus, Rattus norvegicus [Feighery 2008]
- ML-9 (impairs the plasma membrane localization of TRPC5 channels; impairs the plasma membrane localization of TRPC5 channels); Homo sapiens [Shimizu 2006]
- ML-9 (inhibition of MLCK induces apoptosis in adherent cells and disrupts cell-cell adhesion); Mus musculus [Connell 2006]
- MLCK inhibitor peptide 18 (a membrane permeant nonapeptide inhibitor of MLCK. Treatment with the MLCK inhibitor peptide 18 attenuates the increased epithelial monolayer permeability and occludin endocytosis caused by anoxia/reoxygenation injury); Sus scrofa [Jin 2016]
- MLCK pepitde (complete inhibition); Lytechinus pictus [Lucero 2006]
- morin (IC50: 0.028 mM); Gallus gallus [Jinsart 1991a]
- MS-347a (from Aspergillus sp. KY52178, structurally related to sydowinin B, irreversible, inhibition of calmodulin-dependent and independent activity, IC50: 0.0092 mM); Gallus gallus [Nakanishi 1989]
- myricetin (IC50: 0.006 mM); Gallus gallus [Jinsart 1991a]
- myristoylcarnitine chloride; Gallus gallus [Jinsart 1991b]
- myristoylcholine iodide (IC50: 0.02 mM); Gallus gallus [Jinsart 1991b]
- N-Alkyl-N,N-dimethyl-3-ammonio-1-propanesulfonates (zwittergents 3-14 and 16); Gallus gallus [Jinsart 1991b]
- N-methyloctadecylamine (IC50: 0.01 mM); Gallus gallus [Jinsart 1991b]
- NaCl; Oryctolagus cuniculus [Nagamoto 1984]
- naphthalene sulfonamide derivatives; Bos taurus, Gallus gallus, Meleagris gallopavo, Oryctolagus cuniculus [Bailin 1984]
- Octadecylamine (IC50: 0.011 mM); Gallus gallus [Jinsart 1991b]
- Okanin; Gallus gallus [Jinsart 1991a]
- oleic acid; Meleagris gallopavo [Kigoshi 1990]
- oleylamine (IC50: 0.006 mM); Gallus gallus [Jinsart 1991b]
- p21-activated kinase 1; Oncorhynchus mykiss [Sanders 1999]
- palmitoylcarnitine chloride; Gallus gallus [Jinsart 1991b]
- palmitoylcholine iodide (IC50: 0.014 mM); Gallus gallus [Jinsart 1991b]
- Peptide 18 (i.e. H-RKKYKYRRK-NH2, specifically inhibits the enzyme and prevents sperm chromatin-induced cortical reorganization in eggs in vivo); Mus musculus [Deng 2005]
- phosphate (up to 0.1 M, weak); Oryctolagus cuniculus [Pires 1977]
- phosphorylation; Bos taurus, Homo sapiens, Meleagris gallopavo, Oryctolagus cuniculus, Rattus norvegicus, Sus scrofa [Conti 1991]
- phosphorylation (at 2 sites); Bos taurus, Gallus gallus, Meleagris gallopavo, Oryctolagus cuniculus [Bailin 1984]
- protein kinase inhibitor PKI; Mammalia [Kemp 1994]
- pseudobaptisin; Gallus gallus [Jinsart 1991a]
- purpurin (IC50: 0.025 mM); Gallus gallus [Jinsart 1992]
- quercetagetin (IC50: 0.026 mM); Gallus gallus [Jinsart 1991a]
- quercetin (IC50: 0.006 mM); Gallus gallus [Jinsart 1991a]
- quercetrin (IC50: 0.137 mM); Gallus gallus [Jinsart 1991a]
- quinalizarin (IC50: 0.053 mM); Gallus gallus [Jinsart 1992]
- quinizarin (IC50: 0.026 mM); Gallus gallus [Jinsart 1992]
- Rho GDI; Lytechinus pictus [Lucero 2006]
- RKKYKYRRK-NH2; Rattus norvegicus [Feighery 2008]
- RKKYKYRRK-NH2 (highly specific peptide inhibitor); Mus musculus [Wang 2016]
- RKKYKYRRK-NH2 (i.e. D PIK); Homo sapiens, Mus musculus [Feighery 2008]
- RKKYKYRRK-NH2 (specific enzyme inhibitor targeting the kinase domain; specific enzyme inhibitor targeting the kinase domain); Homo sapiens [Pai 2020]
- RRKWQKTGHAVRAIGRL; Sus scrofa [Toeroek 1998]
- RRKYQKTGHAVRAIGRL; Sus scrofa [Toeroek 1998]
- rutin (IC50: 0.32 mM); Gallus gallus [Jinsart 1991a]
- SKDRMKKYMARRKWQKTGHAVRAI (autoregulatory pseudosubstrate sequence of smooth muscle enzyme, residues 787-810); eukaryota [Kemp 1991]
- sodium alkylsulfate; Gallus gallus [Jinsart 1991b]
- sodium dodecylsulfate (IC50: 0.049 mM); Gallus gallus [Jinsart 1991b]
- Sodium octadecylsulfate (IC50: 0.043 mM); Gallus gallus [Jinsart 1991b]
- Sodium tetradecylsulfate (IC50: 0.038 mM); Gallus gallus [Jinsart 1991b]
- SQRLLKKYLMKRRWKKNFIAVSAA (autoregulatory pseudosubstrate sequence of the skeletal muscle enzyme, residues 570-593); eukaryota [Kemp 1991]
- stearoylcarnitine chloride; Gallus gallus [Jinsart 1991b]
- stearoylcholine iodide (IC50: 0.013 mM); Gallus gallus [Jinsart 1991b]
- tacrolimus; Homo sapiens [Burbank 2016]
- tetradecylamine (IC50: 0.012 mM); Gallus gallus [Jinsart 1991b]
- Tetradecyltrimethylammonium bromide (IC50: 0.011 mM); Gallus gallus [Jinsart 1991b]
- tolcapone; Homo sapiens [Burbank 2016]
- tricetin (IC50: 0.012 mM); Gallus gallus [Jinsart 1991a]
- tridecylamine (IC50: 0.019 mM); Gallus gallus [Jinsart 1991b]
- Trifluoperazine; Bos taurus, Gallus gallus, Meleagris gallopavo, Oryctolagus cuniculus [Bailin 1984]
- unsaturated fatty acids (irreversible by Ca2+/calmodulin); Meleagris gallopavo [Kigoshi 1990]
- W-7 (40-60% inhibition in vivo); Homo sapiens [Niggli 2006]
- W-7 (calmodulin/enzyme-specific inhibitor, attenuates cell migration in vivo); Rattus norvegicus [Yanase 2003]
- Wortmannin (complete inhibition at 0.01 mM); Homo sapiens [Grimm 2005]
- Wortmannin (i.e. MS-54, IC50: 0.0019 mM, irreversible, highly selective, kinetics, high concentrations of ATP protect); Gallus gallus [Nakanishi 1992]
- Y-27632 (40-60% inhibition in vivo); Homo sapiens [Niggli 2006]

References:
[Kemp 1994] Kemp, B.E.; Parker, M.W.; Hu, S.; Tiganis, T.; House, C. Substrate and pseudosubstrate interactions with protein kinases: determinants of specificity (1994), Trends Biochem. Sci., 19, 440-444.
[Kemp 1991] Kemp, B.E.; Pearson, R.B.; House, M. Pseudosubstrate-based peptide inhibitors (1991), Methods Enzymol., 201, 287-304.
[Olson 1990] Olson, N.J.; Pearson, R.B.; Needleman, D.S.; Hurwitz, M.Y.; Kemp, B.E.; Means, A.R. Regulatory and structural motifs of chicken gizzard myosin light chain kinase (1990), Proc. Natl. Acad. Sci. USA, 87, 2284-2288.
[Tan 1991] Tan, J.L.; Spudich, J.A. Characterization and bacterial expression of the Dictyostelium myosin light chain kinase cDNA. Identification of an autoinhibitory domain (1991), J. Biol. Chem., 266, 16044-16049.
[Tan 1990] Tan, J.L.; Spudich, J.A. Dictyostelium myosin light chain kinase. Purification and characterization (1990), J. Biol. Chem., 265, 13818-13824.
[Pires 1974] Pires, E.; Perry, S.V.; Thomas, M.A.W. Myosin light-chain kinase, a new enzyme from striated muscle (1974), FEBS Lett., 41, 292-296.
[Pires 1977] Pires, E.M.V.; Perry, S.V. Purification and properties of myosin light-chain kinase from fast skeletal muscle (1977), Biochem. J., 167, 137-146.
[Nagamoto 1984] Nagamoto, H.; Yagi, K. Properties of myosin light chain kinase prepared from rabbit skeletal muscle by an improved method (1984), J. Biochem., 95, 1119-1130.
[Hathaway 1979] Hathaway, D.R.; Adelstein, R.S. Human platelet myosin light chain kinase requires the calcium-binding protein calmodulin for activity (1979), Proc. Natl. Acad. Sci. USA, 76, 1653-1657.
[Serventi 1986] Serventi, I.M.; Coffee, C.J. Characterization of myosin light-chain kinase from bovine adrenal medulla (1986), Arch. Biochem. Biophys., 245, 379-388.
[Walsh 1982] Walsh, M.P.; Hinkins, S.; Flink, I.L.; Hartshorne, D.J. Bovine stomach myosin light chain kinase: purification, characterization, and comparison with the turkey gizzard enzyme (1982), Biochemistry, 21, 6890-6896.
[Walsh 1979] Walsh, M.P.; Vallet, B.; Autric, F.; Demaille, J.G. Purification and characterization of bovine cardiac calmodulin-dependent myosin light chain kinase (1979), J. Biol. Chem., 254, 12136-12144.
[Wolf 1980] Wolf, H.; Hofmann, F. Purification of myosin light chain kinase from bovine cardiac muscle (1980), Proc. Natl. Acad. Sci. USA, 77, 5852-5855.
[Bartelt 1987] Bartelt, D.C.; Moroney, S.; Wolff, D.J. Purification, characterization and substrate specificity of calmodulin-dependent myosin light-chain kinase from bovine brain (1987), Biochem. J., 247, 747-756.
[Rogers 1989] Rogers, J.C.; Williams, D.L. Kaempferol inhibits myosin light chain kinase (1989), Biochem. Biophys. Res. Commun., 164, 419-425.
[Higashi 1983] Higashi, K.; Fukunaga, K.; Matsui, K.; Maeyama, M.; Miyamoto, E. Purification and characterization of myosin light-chain kinase from porcine myometrium and its phosphorylation and modulation by cyclic AMP-dependent protein kinase (1983), Biochim. Biophys. Acta, 747, 232-240.
[Jinsart 1992] Jinsart, W.; Ternai, B.; Polya, G.M. Inhibition of myosin light chain kinase, cAMP-dependent protein kinase, protein kinase C and of plant Ca(2+)-dependent protein kinase by anthraquinones (1992), Biol. Chem. Hoppe-Seyler, 373, 903-910.
[Conti 1991] Conti, M.A.; Adelstein, R.S. Purification and properties of myosin light chain kinases (1991), Methods Enzymol., 196, 34-47.
[Bailin 1984] Bailin, G. Structure and function of a calmodulin-dependent smooth muscle myosin light chain kinase (1984), Experientia, 40, 1185-1188.
[Ikebe 1992] Ikebe, M.; Reardon, S.; Fay, F.S. Primary structure required for the inhibition of smooth muscle myosin light chain kinase (1992), FEBS Lett., 312, 245-248.
[Jinsart 1991a] Jinsart, W.; Ternai, B.; Polya, G.M. Inhibition of wheat embryo calcium-dependent protein kinase and avian myosin light chain kinase by flavonoids and related compounds (1991), Biol. Chem. Hoppe-Seyler, 372, 819-827.
[Nakanishi 1992] Nakanishi, S.; Kakita, S.; Takahashi, I.; Kawahara, K.; Tsukada, E.; Sano, T.; Yamada, K.; Yoshida, M.; Kase, H.; Matsuda, Y.; Hashimoto, Y.; Nonomura, Y. Wortmannin, a microbial product inhibitor of myosin light chain kinase (1992), J. Biol. Chem., 267, 2157-2163.
[Kigoshi 1990] Kigoshi, T.; Uchida, K.; Kaneko, M.; Iwasaki, R.; Nakano, S.; Azukizawa, S.; Morimoto, S. Direct inhibition of smooth muscle myosin light chain kinase by arachidonic acid in a purified system (1990), Biochem. Biophys. Res. Commun., 171, 369-374.
[Higashihara 1989] Higashihara, M. Inhibition of myosin light chain kinase by amiloride (1989), Biochem. Biophys. Res. Commun., 162, 1253-1259.
[Nakanishi 1989] Nakanishi, S.; Ando, K.; Kawamoto, I.; Matsuda, Y. MS-347a, a new inhibitor of myosin light chain kinase from Aspergillus sp. KY52178 (1989), J. Antibiot., 46, 1775-1781.
[Jinsart 1991b] Jinsart, W.; Ternai, B.; Polya, G.M. Inhibition and activation of wheat embryo calcium-dependent protein kinase and inhibition of avian myosin light chain kinase by long chain aliphatic amphiphiles (1991), Plant Sci., 78, 165-175.
[Okagaki 1999a] Okagaki, T.; Ye, L.H.; Samizo, K.; Tanaka, T.; Kohama, K. Inhibitory effect of the catalytic domain of myosin light chain kinase on actin-myosin interaction: insight into the mode of inhibition (1999), J. Biochem., 125, 1055-1060.
[Sanders 1999] Sanders, L.C.; Matsumura, F.; Bokoch, G.M.; de Lanerolle, P. Inhibition of myosin light chain kinase by p21-activated kinase (1999), Science, 283, 2083-2085.
[Toeroek 1998] Toeroek, K.; Cowley, D.J.; Brandmeier, B.D.; Howell, S.; Aitken, A.; Trentham, D.R. Inhibition of calmodulin-activated smooth-muscle myosin light-chain kinase by calmodulin-binding peptides and fluorescent (phosphodiesterase-activating) calmodulin derivatives (1998), Biochemistry, 37, 6188-6198.
[Yanase 2003] Yanase, M.; Ikeda, H.; Ogata, I.; Matsui, A.; Noiri, E.; Tomiya, T.; Arai, M.; Inoue, Y.; Tejima, K.; Nagashima, K.; Nishikawa, T.; Shibata, M.; Ikebe, M.; Rojkind, M.; Fujiwara, K. Functional diversity between Rho-kinase- and MLCK-mediated cytoskeletal actions in a myofibroblast-like hepatic stellate cell line (2003), Biochem. Biophys. Res. Commun., 305, 223-228.
[Grimm 2005] Grimm, M.; Haas, P.; Willipinski-Stapelfeldt, B.; Zimmermann, W.H.; Rau, T.; Pantel, K.; Weyand, M.; Eschenhagen, T. Key role of myosin light chain (MLC) kinase-mediated MLC2a phosphorylation in the alpha 1-adrenergic positive inotropic effect in human atrium (2005), Cardiovasc. Res., 65, 211-220.
[Deng 2005] Deng, M.; Williams, C.J.; Schultz, R.M. Role of MAP kinase and myosin light chain kinase in chromosome-induced development of mouse egg polarity (2005), Dev. Biol., 278, 358-366.
[Adachi 2003] Adachi, T.; Stafford, S.; Kayaba, H.; Chihara, J.; Alam, R. Myosin light chain kinase mediates eosinophil chemotaxis in a mitogen-activated protein kinase-dependent manner (2003), J. Allergy Clin. Immunol., 111, 113-116.
[Tokumitsu 2004] Tokumitsu, H.; Hatano, N.; Inuzuka, H.; Ishikawa, Y.; Uyeda, T.Q.; Smith, J.L.; Kobayashi, R. Regulatory mechanism of Dictyostelium myosin light chain kinase A (2004), J. Biol. Chem., 279, 42-50.
[Wadgaonkar 2005a] Wadgaonkar, R.; Linz-McGillem, L.; Zaiman, A.L.; Garcia, J.G. Endothelial cell myosin light chain kinase (MLCK) regulates TNFalpha-induced NFkappaB activity (2005), J. Cell. Biochem., 94, 351-364.
[Tinsley 2004] Tinsley, J.H.; Yuan, S.Y.; Wilson, E. Isoform-specific knockout of endothelial myosin light chain kinase: closing the gap on inflammatory lung disease (2004), Trends Pharmacol. Sci., 25, 64-66.
[Niggli 2006] Niggli, V.; Schmid, M.; Nievergelt, A. Differential roles of Rho-kinase and myosin light chain kinase in regulating shape, adhesion, and migration of HT1080 fibrosarcoma cells (2006), Biochem. Biophys. Res. Commun., 343, 602-608.
[Gu 2006] Gu, L.Z.; Hu, W.Y.; Antic, N.; Mehta, R.; Turner, J.R.; de Lanerolle, P. Inhibiting myosin light chain kinase retards the growth of mammary and prostate cancer cells (2006), Eur. J. Cancer, 42, 948-957.
[Behling-Kelly 2007] Behling-Kelly, E.; McClenahan, D.; Kim, K.S.; Czuprynski, C.J. Viable "Haemophilus somnus" induces myosin light-chain kinase-dependent decrease in brain endothelial cell monolayer resistance (2007), Infect. Immun., 75, 4572-4581.
[Connell 2006] Connell, L.E.; Helfman, D.M. Myosin light chain kinase plays a role in the regulation of epithelial cell survival (2006), J. Cell Sci., 119, 2269-2281.
[Afonso 2007] Afonso, P.V.; Ozden, S.; Prevost, M.C.; Schmitt, C.; Seilhean, D.; Weksler, B.; Couraud, P.O.; Gessain, A.; Romero, I.A.; Ceccaldi, P.E. Human blood-brain barrier disruption by retroviral-infected lymphocytes: role of myosin light chain kinase in endothelial tight-junction disorganization (2007), J. Immunol., 179, 2576-2583.
[Tokuoka 2006] Tokuoka, H.; Goda, Y. Myosin light chain kinase is not a regulator of synaptic vesicle trafficking during repetitive exocytosis in cultured hippocampal neurons (2006), J. Neurosci., 26, 11606-11614.
[Shimizu 2006] Shimizu, S.; Yoshida, T.; Wakamori, M.; Ishii, M.; Okada, T.; Takahashi, M.; Seto, M.; Sakurada, K.; Kiuchi, Y.; Mori, Y. Ca2+-calmodulin-dependent myosin light chain kinase is essential for activation of TRPC5 channels expressed in HEK293 cells (2006), J. Physiol., 570, 219-235.
[Lucero 2006] Lucero, A.; Stack, C.; Bresnick, A.R.; Shuster, C.B. A global, myosin light chain kinase-dependent increase in myosin II contractility accompanies the metaphase-anaphase transition in sea urchin eggs (2006), Mol. Biol. Cell, 17, 4093-4104.
[Lamprecht 2006] Lamprecht, R.; Margulies, D.S.; Farb, C.R.; Hou, M.; Johnson, L.R.; LeDoux, J.E. Myosin light chain kinase regulates synaptic plasticity and fear learning in the lateral amygdala (2006), Neuroscience, 139, 821-829.
[Mizuno 2008] Mizuno, Y.; Isotani, E.; Huang, J.; Ding, H.; Stull, J.T.; Kamm, K.E. Myosin light chain kinase activation and calcium sensitization in smooth muscle in vivo (2008), Am. J. Physiol. Cell Physiol., 295, C358-C364.
[Injeti 2008] Injeti, E.R.; Sandoval, R.J.; Williams, J.M.; Smolensky, A.V.; Ford, L.E.; Pearce, W.J. Maximal stimulation-induced in situ myosin light chain kinase activity is upregulated in fetal compared to adult ovine carotid arteries (2008), Am. J. Physiol. Heart Circ. Physiol., 295, H2289-H2298.
[Nakamura 2008] Nakamura, A.; Xie, C.; Zhang, Y.; Gao, Y.; Wang, H.H.; Ye, L.H.; Kishi, H.; Okagaki, T.; Yoshiyama, S.; Hayakawa, K.; Ishikawa, R.; Kohama, K. Role of non-kinase activity of myosin light-chain kinase in regulating smooth muscle contraction, a review dedicated to Dr. Setsuro Ebashi (2008), Biochem. Biophys. Res. Commun., 369, 135-143.
[Zhou 2008] Zhou, X.; Liu, Y.; You, J.; Zhang, H.; Zhang, X.; Ye, L. Myosin light-chain kinase contributes to the proliferation and migration of breast cancer cells through cross-talk with activated ERK1/2 (2008), Cancer Lett., 270, 312-327.
[Borisov 2008] Borisov, A.B.; Raeker, M.O.; Russell, M.W. Developmental expression and differential cellular localization of obscurin and obscurin-associated kinase in cardiac muscle cells (2008), J. Cell. Biochem., 103, 1621-1635.
[Chilcoat 2008] Chilcoat, C.D.; Sharief, Y.; Jones, S.L. Tonic protein kinase A activity maintains inactive beta2 integrins in unstimulated neutrophils by reducing myosin light-chain phosphorylation: role of myosin light-chain kinase and Rho kinase (2008), J. Leukoc. Biol., 83, 964-971.
[Feighery 2008] Feighery, L.M.; Cochrane, S.W.; Quinn, T.; Baird, A.W.; OToole, D.; Owens, S.E.; ODonoghue, D.; Mrsny, R.J.; Brayden, D.J. Myosin light chain kinase inhibition: correction of increased intestinal epithelial permeability in vitro (2008), Pharm. Res., 25, 1377-1386.
[Suzuki 2010] Suzuki, T.; Nishimukai, M.; Takechi, M.; Taguchi, H.; Hamada, S.; Yokota, A.; Ito, S.; Hara, H.; Matsui, H. The nondigestible disaccharide epilactose increases paracellular Ca absorption via Rho-associated kinase- and myosin light chain kinase-dependent mechanisms in rat small intestines (2010), J. Agric. Food Chem., 58, 1927-1932.
[Luh 2009] Luh, C.; Kuhlmann, C.R.; Ackermann, B.; Timaru-Kast, R.; Luhmann, H.J.; Behl, C.; Werner, C.; Engelhard, K.; Thal, S.C. Inhibition of myosin light chain kinase reduces brain edema formation after traumatic brain injury (2009), J. Neurochem., 112, 1015-1025.
[Shin 2009] Shin, D.H.; Chun, Y.S.; Lee, K.H.; Shin, H.W.; Park, J.W. Arrest defective-1 controls tumor cell behavior by acetylating myosin light chain kinase (2009), PLoS ONE, 4, e7451.
[Jin 2016] Jin, Y.; Blikslager, A.T. Myosin light chain kinase mediates intestinal barrier dysfunction via occludin endocytosis during anoxia/reoxygenation injury (2016), Am. J. Physiol. Cell Physiol., 311, C996-C1004.
[Vilitkevich 2015] Vilitkevich, E.L.; Khapchaev, A.Y.; Kudryashov, D.S.; Nikashin, A.V.; Schavocky, J.P.; Lukas, T.J.; Watterson, D.M.; Shirinsky, V.P. Phosphorylation regulates interaction of 210-kDa myosin light chain kinase N-terminal domain with actin cytoskeleton (2015), Biochemistry (Moscow), 80, 1288-1297.
[McGinnis 2015] McGinnis, L.A.; Lee, H.J.; Robinson, D.N.; Evans, J.P. MAPK3/1 (ERK1/2) and myosin light chain kinase in mammalian eggs affect myosin-II function and regulate the metaphase II state in a calcium- and zinc-dependent manner (2015), Biol. Reprod., 92, 146.
[Alcala 2016] Alcala, D.B.; Haldeman, B.D.; Brizendine, R.K.; Krenc, A.K.; Baker, J.E.; Rock, R.S.; Cremo, C.R. Myosin light chain kinase steady-state kinetics: comparison of smooth muscle myosin II and nonmuscle myosin IIB as substrates (2016), Cell Biochem. Funct., 34, 469-474.
[Martinsen 2014] Martinsen, A.; Dessy, C.; Morel, N. Regulation of calcium channels in smooth muscle: new insights into the role of myosin light chain kinase (2014), Channels, 8, 402-413.
[Lou 2015] Lou, S.S.; Diz-Munoz, A.; Weiner, O.D.; Fletcher, D.A.; Theriot, J.A. Myosin light chain kinase regulates cell polarization independently of membrane tension or Rho kinase (2015), J. Cell Biol., 209, 275-288.
[Li 2016] Li, L.; Wu, X.; Yue, H.Y.; Zhu, Y.C.; Xu, J. Myosin light chain kinase facilitates endocytosis of synaptic vesicles at hippocampal boutons (2016), J. Neurochem., 138, 60-73.
[Burbank 2016] Burbank, M.G.; Burban, A.; Sharanek, A.; Weaver, R.J.; Guguen-Guillouzo, C.; Guillouzo, A. Early alterations of bile canaliculi dynamics and the Rho kinase/myosin light chain kinase pathway are characteristics of drug-induced intrahepatic cholestasis (2016), Drug Metab. Dispos., 44, 1780-1793 .
[Pai 2020] Pai, Y.C.; Weng, L.T.; Wei, S.C.; Wu, L.L.; Shih, D.Q.; Targan, S.R.; Turner, J.R.; Yu, L.C. Gut microbial transcytosis induced by tumor necrosis factor-like 1A-dependent activation of a myosin light chain kinase splice variant contributes to inflammatory bowel disease (2020), J. Crohns Colitis, 2021, 258-272 .
[Wang 2016] Wang, T.; Mathew, B.; Wu, X.; Shimizu, Y.; Rizzo, A.N.; Dudek, S.M.; Weichselbaum, R.R.; Jacobson, J.R.; Hecker, L.; Garcia, J.G. Nonmuscle myosin light chain kinase activity modulates radiation-induced lung injury (2016), Pulm. Circ., 6, 234-239 .
[Song 2017] Song, K.H.; Lee, J.; Jung, H.R.; Park, H.; Doh, J. Turning behaviors of T cells climbing up ramp-like structures are regulated by myosin light chain kinase activity and lamellipodia formation (2017), Sci. Rep., 7, 11533 .